Variant: CD27 mutation
KEGG variant 939v1, Homo sapiens
Type: Loss of function
Gene: CD27  CD27 antigen isoform b precursor

## Variations
* mutations; OmimVar: 186711

## Networks
* TNF signaling (nt06516)

## Diseases
* Lymphoproliferative syndrome (H01970)

## References
* Salzer E et al. Combined immunodeficiency with life-threatening EBV-associated lymphoproliferative disorder in patients lacking functional CD27. Haematologica 98:473-8 (2013) doi:10.3324/haematol.2012.068791
